Left side:
- 7-dehydrocholesterol [cholesta-5,7-dien-3β-ol]: CHEBI:17759; formula C27H44O, charge 0; SMILES CC(C)CCC[C@@H](C)[C@H]1CC[C@H]2C3=CC=C4C[C@@H](O)CC[C@]4(C)[C@H]3CC[C@]12C
- reduced [NADPH--hemoprotein reductase]: GENERIC:11964; reactive part FMNH2 (CHEBI:57618)
- O2 [dioxygen]: CHEBI:15379; formula O2, charge 0; SMILES O=O
Right side:
- cholesta-5,7-dien-3beta,25-diol [cholesta-5,7-dien-3β,25-diol]: CHEBI:137057; formula C27H44O2, charge 0; SMILES C[C@H](CCCC(C)(C)O)[C@H]1CC[C@H]2C3=CC=C4C[C@@H](O)CC[C@]4(C)[C@H]3CC[C@]12C
- oxidized [NADPH--hemoprotein reductase]: GENERIC:11965; reactive part FMN (CHEBI:58210)
- H2O [water]: CHEBI:15377; formula H2O, charge 0; SMILES O
- H(+) [hydron]: CHEBI:15378; formula H, charge 1; SMILES [H+]
Reaction SMILES (left to right): [H][C@@]12CC[C@]([H])([C@H](C)CCCC(C)C)[C@@]1(C)CC[C@@]1([H])/C2=C\C=C2\C[C@@H](O)CC[C@@]21C.CC1=C(C)C=C2C(=C1)NC1=C(NC(=O)NC1=O)N2C[C@H](O)[C@H](O)[C@H](O)COP(=O)([O-])[O-].O=O>>[H][C@@]12CC[C@]([H])([C@H](C)CCCC(C)(C)O)[C@@]1(C)CC[C@@]1([H])/C2=C\C=C2\C[C@@H](O)CC[C@@]21C.CC1=C(C)C=C2C(=C1)/N=C1/C(=O)[N-]C(=O)N=C1N2C[C@H](O)[C@H](O)[C@H](O)COP(=O)([O-])[O-].[H]O[H].[H+]
Status: approved, chemically balanced.

Enzymes curated in Swiss-Prot (2 proteins, 2 organisms):
- Homo sapiens (Human): CYP46A1, Cholesterol 24-hydroxylase (Q9Y6A2; physiological direction left-to-right; experimental; PMID:25017465)
- Mus musculus (Mouse): Cyp46a1, Cholesterol 24-hydroxylase (Q9WVK8; physiological direction left-to-right; by similarity)

Literature: PMID:25017465

These participants make up RHEA:53240: 7-dehydrocholesterol + reduced [NADPH--hemoprotein reductase] + O2 = cholesta-5,7-dien-3beta,25-diol + oxidized [NADPH--hemoprotein reductase] + H2O + H(+)
